Causal activity model. Organism: Mus musculus.

1. activity of Nphs1 [PMID 16501493]
   occurs in: podocyte [PMID 16501493]
   is causally upstream of or within gene expression [PMID 16501493]
2. activity of Nphs2 [PMID 16501493]
   occurs in: podocyte [PMID 16501493]
   is causally upstream of or within gene expression [PMID 16501493]
3. activity of Cd2ap [PMID 16501493]
   occurs in: podocyte [PMID 16501493]
   is causally upstream of or within gene expression [PMID 16501493]
4. activity of Actn4 [PMID 16501493]
   occurs in: podocyte [PMID 16501493]
   is causally upstream of or within gene expression [PMID 16501493]
5. activity of Nphs1 [PMID 16501493]
   occurs in: cell periphery [PMID 16501493]
6. activity of Nphs2 [PMID 16501493]
   occurs in: cell periphery [PMID 16501493]
7. activity of Cd2ap [PMID 16501493]
   occurs in: cell periphery [PMID 16501493]

Gene products: Actn4, Cd2ap, Nphs1, Nphs2

Model: Cd2ap, Nphs1, Nphs2, Actn4 mouse PMID:16501493